One subsystem of iEC1372_W3110, a genome-scale metabolic model of Escherichia coli str. K-12 substr. W3110: 10 reactions and 13 genes.
The model file names no subsystems; reactions are grouped by the subsystem or pathway that their identifiers have in BiGG, VMH, KEGG or MetaCyc, so a group may be only a fragment of its pathway.

reaction | equation | compartment | EC | gene rule | PMID
Alanine racemase | L-Alanine <-> D-Alanine | cytosol | 5.1.1.1 | Y7U_RS06205 or alr [Y7U_RS21070] | -
D-Amino acid dehydrogenase | D-Alanine + FAD + H2O -> FADH2 + Ammonium + Pyruvate | cytosol | 1.4.99.1 | Y7U_RS06200 | -
L-alanine transaminase | 2-Oxoglutarate + L-Alanine <-> L-Glutamate + Pyruvate | cytosol | 2.6.1.2 | Y7U_RS11995 or Y7U_RS12450 | -
Aspartate transaminase | 2-Oxoglutarate + L-Aspartate <-> L-Glutamate + Oxaloacetate | cytosol | 2.6.1.1 | Y7U_RS04815 | -
L-asparaginase | L-Asparagine + H2O -> L-Aspartate + Ammonium | periplasm | 3.5.1.38, 3.5.5.4, 3.5.1.1 | ansB [Y7U_RS15340] | -
Valine-pyruvate aminotransferase | 3-Methyl-2-oxobutanoate + L-Alanine -> Pyruvate + L-Valine | cytosol | 2.6.1.66 | avtA [Y7U_RS19275] | -
L-aspartase | L-Aspartate -> Fumarate + Ammonium | cytosol | 4.3.1.1 | aspA [Y7U_RS21535] | -
L-asparaginase | L-Asparagine + H2O -> L-Aspartate + Ammonium | cytosol | 3.5.1.38, 3.5.5.4, 3.5.1.1 | ansA [Y7U_RS09265] or Y7U_RS04305 | -
Asparagine synthase (glutamine-hydrolysing) | L-Aspartate + ATP + L-Glutamine + H2O -> AMP + L-Asparagine + L-Glutamate + H+ + Diphosphate | cytosol | 6.3.5.4 | asnB [Y7U_RS03485] | -
Asparagine synthetase | L-Aspartate + ATP + Ammonium -> AMP + L-Asparagine + H+ + Diphosphate | cytosol | 6.3.1.1, 6.3.5.4 | Y7U_RS18330 | -

Subsystem: Alanine and Aspartate Metabolism